Caption: Probiotics provide anti-inflammatory and antioxidant benefits for the host. This probiotic encourages growth or production of menaquinones. An increase in NO and menaquinone (MQ) reduces oxidative stress. Alternatively, outside stressors (exercise, physical strain) induce oxidative stress. The microbiome responds to these changes by changing the composition or regulation of pathways to promote increased production of menaquinones and NO
Paper: A Lactobacillus consortium provides insights into the sleep-exercise-microbiome nexus in proof of concept studies of elite athletes and in the general population. Tindaro Bongiovanni, et al. Microbiome. 2025;13(NA). PMC11697739, F6
Pathway figure: Probiotics provide anti-inflammatory and antioxidant benefits for the host
